# Wogonin
KEGG compound C10197
Also called: Norwogonin 8-methyl ether

## Properties
- Formula: C16H12O5
- Exact mass: 284.0685
- Mol weight: 284.26

## Classification
- Lipids > PK  Polyketides > PK12 Flavonoids > PK1211 Flavones and Flavonols
- Phytochemical compounds > Flavonoids > Flavonoids > Flavones

## Cross-references
- CAS: 632-85-9
- PubChem: 12383
- ChEBI: 10043
- LIPIDMAPS: LMPK12111330
- KNApSAcK: C00001111
- NIKKAJI: J12.474E
